PCSK7 (Homo sapiens): relations recorded in Comparative Toxicogenomics Database
Gene-to-gene relations here were derived automatically, often by joining two papers through a shared chemical. They need not mean that one gene acts on the other.

PCSK7 has its state changed by ABCC1 [PMID 12018890, 23052202, 26598702]; AQP9 [PMID 15336539, 16968895, 19100828, 23563754, 25953102, 26598702]; CSF3 [PMID 22940758, 26598702]; CXCL8 [PMID 25435355, 28238931]; HSPA1A [PMID 25435355, 31730894]; SLC2A1 [PMID 17064664, 26598702].
PCSK7 is affected by (+)-catechin [PMID 24763279]; Arsenic Trioxide [PMID 26598702]; N(alpha)-methyl-L-tryptophan [PMID 31054353]; Selenium [PMID 19244175]; Tanshinone I [PMID 15849732]; Vincristine [PMID 23649840]; Vitamin E [PMID 19244175]; acetylsalicylic acid [PMID 15928584]; aflatoxin B1 [PMID 27153756]; atrazine [PMID 22378314]; benzo[a]pyrene [PMID 25435355, 30157460]; bisphenol A [PMID 29275510, 30816183, 31601247, 32528016]; fulvestrant [PMID 31601247]; nickel atom [PMID 24768652, 25583101]; silicon dioxide [PMID 25351596]; sunitinib [PMID 31533062]; valproic acid [PMID 17963808, 23179753, 25979313, 28001369, 29154799].